# myoferlin
KEGG ortholog K22125
Symbol: MYOF

Diseases:
Hereditary angioedema (H01006)

Functional classification:
KEGG Orthology (KO) > Brite Hierarchies > Protein families: genetic information processing > Membrane trafficking
Membrane trafficking > Endosome - Lysosome transport > Others > Ferlins

Genes in model organisms:
Homo sapiens (human): MYOF
Mus musculus (house mouse): Myof
Rattus norvegicus (rat): Myof
Danio rerio (zebrafish): myof, myofl

References:
Britton S et al. The third human FER-1-like protein is highly similar to dysferlin. Genomics 68:313-21 (2000) doi:10.1006/geno.2000.6290
